Caption: The scheme recapitulates the pathway of p66Shc that drives mitochondrial H2O2 and its relationship with insulin receptor signaling leading to fat accumulation. Food intake determines energetic substrate availability and insulin stimulates intracellular transduction pathways that regulate gene transcription in order to favor triglyceride accumulation. P66Shc-mediated ROS production is directly boosted by insulin and in turn potentiates insulin receptor signaling, suppresses the expression of uncoupling proteins and beta oxidation enzymes leading to triglyceride accumulation.
Paper: P66Shc signals to age. Mirella Trinei, et al. Aging (Albany NY). 2009 Jun;1(6):503-510. PMC2806035, F2
Pathway figure: Regulatory circuit of p66 Shc-mediated fat development
